Pathway figure: Schematic view of the GSL de novo biosynthesis pathway
Paper: Effect of glycosphingolipids on osteoclastogenesis and osteolytic bone diseases. Adel Ersek, et al. Front Endocrinol (Lausanne). 2012;3:106. PMC3425772, F1

Caption: Schematic view of the GSL de novo biosynthesis pathway. Ceramide, the metabolic precursor of complex sphingolipids, occupies a central position in the GSL biosynthesis. Ceramide synthesis occurs in the ER, while at the level of cis-Golgi apparatus GlcCer is generated that is converted in LacCer in the trans-Golgi. The reactions involving ceramide transformation into all major classes of GSL are catalyzed in the lumen of the Golgi apparatus by membrane-bound transferases. Ceramide glucosyltransferase (GCT), also known as glucosylceramide synthase (GCS), is the rate limiting step for the synthesis of all major classes of GSL. GSL inhibitors like NB-DNJ inhibit GCS and hence the biosynthesis of all major GSL. Dashed line: intermediate synthesis steps are not shown. Sphingolipids synthesized in the ER are in red and in a box; GSL synthesized in the Golgi are in black. The GSL synthesis rate limiting enzyme GCS is shown in italics.
